Pathway figure: Biological scheme
Paper: Identification and Optimization of Small Molecules That Restore E-Cadherin Expression and Reduce Invasion in Colorectal Carcinoma Cells. Sydney L. Stoops, et al. ACS Chem Biol. ;6(5):452-465. PMC3401128, F1
Possible Homo sapiens genes, matched automatically to the figure's text: CDH1, FZR1, CTNND1, IGSF1, NOP2, RASA1, TRPA1, BRD8, NSUN5, LEF1, HNF4A

Caption: Biological scheme. E-cadherin is a single-transmembrane spanning molecule that forms homodimers at the cellular membrane and interacts in a zipper-like manner with homodimers on neighboring cellular membranes. The cytoplasmic cell-adhesion complex of E-cadherin consists of p120, β-catenin, and α-catenin, which links E-cadherin homodimers to the actin cytoskeleton. These interactions aid in cell polarity induction and epithelium organization. Loss of E-cadherin leads to disassembly of the cytoplasmic cell-adhesion complex and release of p120, β-catenin, and α-catenin into the cytoplasm. There are two pathways for the β-catenin protein to take once released into the cytoplasm. First, β-catenin can be sequestered by the APC/GSK-3β complex and ultimately tagged for proteosomal degradation via ubiquitination. Second, upon activation of the Wnt signaling pathway or mutation in the APC/GSK3β complex, β-catenin can no longer be phosphorylated and tagged for degradation and therefore is translocated to the nucleus, where together with TCF/Lef1 transcription factor it modulates the expression of target genes. These genes are known to be involved in cell proliferation and tumor progression.
